Candidate Homo sapiens genes, from OCR of the figure and alias matching: PRSS2, CPB1, PXDN, AGRP, L1CAM, FCGR3B, CSF1, CLEC11A, MSR1, AGER, NRP2, BSG, SEMA3C, NRP1, CLSTN3, CLSTN2, TNNT2, INHBB, BMP10, ADAMTSL2, ENPP2, MFAP4, IGFBP7, SLC5A5, PLA2G2A, OLFML3, LAG3, FBLN5, ANGPT2, SPON1, COL6A2, KERA, PDGFRL, CCL14, PRTN3, CHST15, RBP7, GNPTG

Caption: Network of proteins positively associated with AF. Knowledge-based network of proteins positively associated with AF, generated using the STRING database. The width of the edges between proteins represents protein-protein association. The proteins were clustered into 5 protein modules using optimal modularity clustering, as indicated by color. Significantly associated pathways from the KEGG and Reactome pathway databases (FDR < .05) linked with 2 or more proteins are given in text next to the clusters. AF = atrial fibrillation; FDR = false discovery rate; KEGG = Kyoto Encyclopedia of Genes and Genomes
Paper: Proteomic biomarkers and biological pathways associated with atrial fibrillation in heart failure patients with reduced ejection fraction. Teun B. Petersen, et al. Heart Rhythm O2. 2025 Sep;6(9). PMC12635735, F3
Pathway figure: Network of proteins positively associated with AF
